# Atp5g2, ATP synthase, H+ transporting, mitochondrial Fo complex, subunit C2 (subunit 9) (Rattus norvegicus)

Lipid-related gene in the LIPID MAPS Proteome Database (LMP012932). Gene ID 171082. UniProt Q06646.

Alternate names: ATP synthase F(0) complex subunit C2, mitochondrial; ATPase protein 9; ATPase subunit c; ATP synthase proteolipid P2; ATP synthase lipid-binding protein, mitochondrial; ATP synthase, H+ transporting, mitochondrial F0 complex, subunit C2 (subunit 9); ATP synthase, H+ transporting, mitochondrial F0 complex, subunit c (subunit 9), isoform 2;
Map Location: 7q36
Summary: component of mitochondrial ATPase; displays increased expression in pancreas after alcohol consumption [RGD, Feb 2006]
Disease: Note=This protein is the major protein stored in the storage bodies of animals or humans affected with ceroid lipofuscinosis (Batten disease).
Function: Mitochondrial membrane ATP synthase (F(1)F(0) ATP synthase or Complex V) produces ATP from ADP in the presence of a proton gradient across the membrane which is generated by electron transport complexes of the respiratory chain. F-type ATPases consist of two structural domains, F(1) - containing the extramembraneous catalytic core and F(0) - containing the membrane proton channel, linked together by a central stalk and a peripheral stalk. During catalysis, ATP synthesis in the catalytic domain of F(1) is coupled via a rotary mechanism of the central stalk subunits to proton translocation. Part of the complex F(0) domain. A homomeric c-ring of probably 10 subunits is part of the complex rotary element.
Similarity: Belongs to the ATPase C chain family
Subcellular Location: Mitochondrion membrane; Multi-pass membrane protein.
Subunit: F-type ATPases have 2 components, CF(1) - the catalytic core - and CF(0) - the membrane proton channel. CF(1) has five subunits: alpha(3), beta(3), gamma(1), delta(1), epsilon(1). CF(0) has three main subunits: a, b and c.
KEGG pathways: Alzheimer's disease; F-type ATPase, eukaryotes; Huntington's disease; Metabolic pathways; Oxidative phosphorylation; Parkinson's disease
Reactome pathways: Formation of ATP by chemiosmotic coupling; Metabolism; Respiratory electron transport, ATP synthesis by chemiosmotic coupling, and heat production by uncoupling proteins.; The citric acid (TCA) cycle and respiratory electron transport
GO function: hydrogen ion transmembrane transporter activity (IEA); lipid binding (IEA)
GO process: ATP hydrolysis coupled proton transport (IEA); ATP synthesis coupled proton transport (IEA); response to ethanol (IEP)
GO component: integral component of membrane (IEA); mitochondrion (IEA); proton-transporting ATP synthase complex, coupling factor F(o) (IEA)
Domains: ATPase, F0 complex, subunit C; ATPase, F0 complex, subunit C, DCCD-binding site; V-ATPase proteolipid subunit C-like domain